RHEA:21248: RNA-directed RNA polymerase (part 9 of 13)

Enzyme classification: EC 2.7.7.48, RNA-directed RNA polymerase; EC 2.7.7.6, DNA-directed RNA polymerase
Equation: RNA(n) + a ribonucleoside 5'-triphosphate = RNA(n+1) + diphosphate
Participants:
- RNA(n): POLYMER:14527; formula H2O(C5H7O6PR)n, charge (0)(-1)n; polymer of CHEBI:140395
- a ribonucleoside 5'-triphosphate [nucleoside 5'-triphoshate(4−)]: CHEBI:61557; formula C5H8O13P3R, charge -4; SMILES *[C@@H]1O[C@H](COP(=O)([O-])OP(=O)([O-])OP(=O)([O-])[O-])[C@@H](O)[C@H]1O
- RNA(n+1): POLYMER:17342; formula H2O(C5H7O6PR)n+1, charge (0)(-1)n+1; polymer of CHEBI:140395
- diphosphate [diphosphate(3−)]: CHEBI:33019; formula HO7P2, charge -3; SMILES O=P([O-])([O-])OP(=O)([O-])O
Status: approved, chemically balanced.
Gene Ontology function: GO:0034062 5'-3' RNA polymerase activity
Cross-references: EcoCyc DNA-DIRECTED-RNA-POLYMERASE-RXN; MetaCyc DNA-DIRECTED-RNA-POLYMERASE-RXN; MetaCyc RNA-DIRECTED-RNA-POLYMERASE-RXN; KEGG R00444

- Oryza sativa (Rice): rpoA, DNA-directed RNA polymerase subunit alpha (P0C498; by sequence model); rpoB, DNA-directed RNA polymerase subunit beta (P0C501; by sequence model); rpoC1, DNA-directed RNA polymerase subunit beta' (P0C504; by sequence model); rpoC2, DNA-directed RNA polymerase subunit beta'' (P0C507; by sequence model)
- Oryza sativa subsp. indica (Rice): rpoA, DNA-directed RNA polymerase subunit alpha (P0C499; by sequence model); rpoB, DNA-directed RNA polymerase subunit beta (P0C502; by sequence model); rpoC1, DNA-directed RNA polymerase subunit beta' (P0C505; by sequence model); rpoC2, DNA-directed RNA polymerase subunit beta'' (P0C508; by sequence model)
- Oryza sativa subsp. japonica (Rice): rpoA, DNA-directed RNA polymerase subunit alpha (P0C500; by sequence model); rpoB, DNA-directed RNA polymerase subunit beta (P0C503; by sequence model); rpoC1, DNA-directed RNA polymerase subunit beta' (P0C506; by sequence model); rpoC2, DNA-directed RNA polymerase subunit beta'' (P0C509; by sequence model); RDR1, Probable RNA-dependent RNA polymerase 1 (Q0DXS3); RDR4, Probable RNA-dependent RNA polymerase 4 (Q5QMN4); RDR3, Probable RNA-dependent RNA polymerase 3 (Q5QMN5); RDR2, Probable RNA-dependent RNA polymerase 2 (Q7XM31); SHL2, Probable RNA-dependent RNA polymerase SHL2 (Q8LHH9)
- Ostreococcus tauri (Marine green alga): rpoA, DNA-directed RNA polymerase subunit alpha (Q0P3L0; by sequence model); rpoC2, DNA-directed RNA polymerase subunit beta'' (Q0P3M4; by sequence model); rpoC1, DNA-directed RNA polymerase subunit beta' (Q0P3M5; by sequence model); rpoB, DNA-directed RNA polymerase subunit beta (Q0P3M6; by sequence model)
- Ourmia melon virus (isolate Melon/Iran/VE9) (OuMV): RNA-dependent RNA polymerase (B3VML1)
- Ovine astrovirus 1 (OAstV-1): ORF1, Non-structural polyprotein 1AB (Q9JH66; by sequence model); ORF1, Non-structural polyprotein 1A (Q9JH67)
- Pacific salmon nidovirus (PsNV): rep, Replicase polyprotein 1ab (A0AAE6IRP8; by sequence model)
- Paenarthrobacter aurescens (strain TC1): rpoA, DNA-directed RNA polymerase subunit alpha (A1R8R5; by sequence model); rpoC, DNA-directed RNA polymerase subunit beta' (A1R8V3; by sequence model); rpoB, DNA-directed RNA polymerase subunit beta (A1R8V4; by sequence model)
- Panax ginseng (Korean ginseng): rpoA, DNA-directed RNA polymerase subunit alpha (Q68RX5; by sequence model); rpoB, DNA-directed RNA polymerase subunit beta (Q68S14; by sequence model); rpoC1, DNA-directed RNA polymerase subunit beta' (Q68S15; by sequence model); rpoC2, DNA-directed RNA polymerase subunit beta'' (Q68S16; by sequence model)
- Panicum mosaic virus (strain United States/Kansas 109S) (PMV): ORF1, RNA-directed RNA polymerase (P89034; by sequence model)
- Papaya mosaic potexvirus (PMV): RNA replication protein (P20951; by sequence model)
- Papaya ringspot virus (strain P / mutant HA 5-1): Genome polyprotein (P19723; by sequence model)
- Papaya ringspot virus (strain P / mutant HA): Genome polyprotein (Q01901; by sequence model)
- Papaya ringspot virus (strain W): Genome polyprotein (P19724; by sequence model)
- Parabacteroides distasonis (strain ATCC 8503 / DSM 20701 / CIP 104284 / JCM 5825 / NCTC 11152): rpoC, DNA-directed RNA polymerase subunit beta' (A6LE80; by sequence model); rpoB, DNA-directed RNA polymerase subunit beta (A6LE81; by sequence model); rpoA, DNA-directed RNA polymerase subunit alpha (A6LEG5; by sequence model)
- Paraburkholderia phymatum (strain DSM 17167 / CIP 108236 / LMG 21445 / STM815) (Burkholderia phymatum): rpoZ, DNA-directed RNA polymerase subunit omega (B2JEI3; by sequence model); rpoA, DNA-directed RNA polymerase subunit alpha (B2JI39; by sequence model); rpoC, DNA-directed RNA polymerase subunit beta' (B2JIH3; by sequence model); rpoB, DNA-directed RNA polymerase subunit beta (B2JIH4; by sequence model)
- Paraburkholderia phytofirmans (strain DSM 17436 / LMG 22146 / PsJN) (Burkholderia phytofirmans): rpoZ, DNA-directed RNA polymerase subunit omega (B2T6B2; by sequence model); rpoA, DNA-directed RNA polymerase subunit alpha (B2T725; by sequence model); rpoC, DNA-directed RNA polymerase subunit beta' (B2T758; by sequence model); rpoB, DNA-directed RNA polymerase subunit beta (B2T759; by sequence model)
- Paraburkholderia xenovorans (strain LB400): rpoB, DNA-directed RNA polymerase subunit beta (Q13TG2; by sequence model); rpoC, DNA-directed RNA polymerase subunit beta' (Q13TG3; by sequence model); rpoA, DNA-directed RNA polymerase subunit alpha (Q13TJ6; by sequence model); rpoZ, DNA-directed RNA polymerase subunit omega (Q13V50; by sequence model)
- Paracidovorax citrulli (strain AAC00-1) (Acidovorax citrulli): rpoA, DNA-directed RNA polymerase subunit alpha (A1TJU2; by sequence model); rpoZ, DNA-directed RNA polymerase subunit omega (A1TT47; by sequence model); rpoC, DNA-directed RNA polymerase subunit beta' (A1TVS9; by sequence model); rpoB, DNA-directed RNA polymerase subunit beta (A1TVT0; by sequence model)
- Paracoccus denitrificans (strain Pd 1222): rpoB, DNA-directed RNA polymerase subunit beta (A1B015; by sequence model); rpoC, DNA-directed RNA polymerase subunit beta' (A1B017; by sequence model); rpoA, DNA-directed RNA polymerase subunit alpha (A1B052; by sequence model); rpoZ, DNA-directed RNA polymerase subunit omega (A1B1V8; by sequence model)
- Parafrankia sp. (strain EAN1pec): rpoC, DNA-directed RNA polymerase subunit beta' (A8LC63; by sequence model); rpoB, DNA-directed RNA polymerase subunit beta (A8LC64; by sequence model); rpoZ, DNA-directed RNA polymerase subunit omega (A8LE17; by sequence model)
- Parainfluenza virus 5 (strain 21004-WR) (PIV5) (Simian virus 5): L, RNA-directed RNA polymerase L (Q03396; by sequence model)
- Parainfluenza virus 5 (strain W3) (PIV5) (Simian virus 5): L, RNA-directed RNA polymerase L (Q88434; by sequence model)
- Paramagnetospirillum magneticum (strain ATCC 700264 / AMB-1) (Magnetospirillum magneticum): rpoB, DNA-directed RNA polymerase subunit beta (Q2W2I1; by sequence model); rpoC, DNA-directed RNA polymerase subunit beta' (Q2W2I2; by sequence model); rpoA, DNA-directed RNA polymerase subunit alpha (Q2W2L3; by sequence model); rpoZ, DNA-directed RNA polymerase subunit omega (Q2W519; by sequence model)
- Parana mammarenavirus (isolate Rat/Paraguay/12056/1965) (PARV) (Paran mammarenavirus): L, RNA-directed RNA polymerase L (B2MW51; by sequence model)
- Parasynechococcus marenigrum (strain WH8102): rpoA, DNA-directed RNA polymerase subunit alpha (Q7U4H7; by sequence model); rpoC2, DNA-directed RNA polymerase subunit beta' (Q7U8K2; by sequence model); rpoC1, DNA-directed RNA polymerase subunit gamma (Q7U8K3; by sequence model); rpoB, DNA-directed RNA polymerase subunit beta (Q7U8K4; by sequence model); rpoZ, DNA-directed RNA polymerase subunit omega (Q7U8T6; by sequence model)
- Pariacoto virus (PaV): RNA-directed RNA polymerase (Q9J7Z2; physiological direction left-to-right; by sequence model)
- Parsnip yellow fleck virus (isolate P-121) (PYFV): Genome polyprotein (Q05057; by sequence model)
- Parvibaculum lavamentivorans (strain DS-1 / DSM 13023 / NCIMB 13966): rpoB, DNA-directed RNA polymerase subunit beta (A7HWQ4; by sequence model); rpoC, DNA-directed RNA polymerase subunit beta' (A7HWQ5; by sequence model); rpoA, DNA-directed RNA polymerase subunit alpha (A7HWT5; by sequence model); rpoZ, DNA-directed RNA polymerase subunit omega (A7HX41; by sequence model)
- Pasteurella multocida (strain Pm70): rpoA, DNA-directed RNA polymerase subunit alpha (P57941; by sequence model); rpoB, DNA-directed RNA polymerase subunit beta (Q9CK91; by sequence model); rpoC, DNA-directed RNA polymerase subunit beta' (Q9CK92; by sequence model); rpoZ, DNA-directed RNA polymerase subunit omega (Q9CMB2)
- Paulinella chromatophora (Freshwater filose amoeba): rpoC2, DNA-directed RNA polymerase subunit beta'' (B1X3M8; by sequence model); rpoC1, DNA-directed RNA polymerase subunit beta' (B1X3M9; by sequence model)
- Pea enation mosaic virus-1 (strain WSG) (PEMV-1): ORF1/ORF2, Protein P1-P2 (P29154; by sequence model)
- Pea seed-borne mosaic virus (strain DPD1): Genome polyprotein (P29152; by sequence model)
- Peanut clump virus (isolate 87/TGTA2) (PCV): rep, Replicase large subunit (Q84687; by sequence model)
- Peanut mottle virus (strain M): Genome polyprotein (O56075; by sequence model)
- Peanut stunt virus (strain J) (PSV): ORF2a, RNA-directed RNA polymerase 2a (P28727; by sequence model)
- Pectobacterium atrosepticum (strain SCRI 1043 / ATCC BAA-672) (Erwinia carotovora subsp. atroseptica): rpoA, DNA-directed RNA polymerase subunit alpha (Q6CZZ5; by sequence model); rpoC, DNA-directed RNA polymerase subunit beta' (Q6DAM9; by sequence model); rpoB, DNA-directed RNA polymerase subunit beta (Q6DAN0; by sequence model); rpoZ, DNA-directed RNA polymerase subunit omega (Q6DB61; by sequence model)
- Pectobacterium carotovorum subsp. carotovorum (strain PC1): rpoB, DNA-directed RNA polymerase subunit beta (C6DHR5; by sequence model); rpoZ, DNA-directed RNA polymerase subunit omega (C6DJC5; by sequence model)
- Pediococcus acidilactici: rpoC, DNA-directed RNA polymerase subunit beta' (P77917; by sequence model)
- Pediococcus pentosaceus (strain ATCC 25745 / CCUG 21536 / LMG 10740 / 183-1w): rpoB, DNA-directed RNA polymerase subunit beta (Q03EA9; by sequence model); rpoC, DNA-directed RNA polymerase subunit beta' (Q03EB0; by sequence model); rpoA, DNA-directed RNA polymerase subunit alpha (Q03EE2; by sequence model); rpoZ, DNA-directed RNA polymerase subunit omega (Q03FY6; by sequence model)
- Pelagibacter ubique (strain HTCC1062): rpoZ, DNA-directed RNA polymerase subunit omega (Q4FLD7; by sequence model); rpoB, DNA-directed RNA polymerase subunit beta (Q4FLL2; by sequence model); rpoC, DNA-directed RNA polymerase subunit beta' (Q4FLL3; by sequence model); rpoA, DNA-directed RNA polymerase subunit alpha (Q4FLP1; by sequence model)
- Pelargonium hortorum (Common geranium) (Pelargonium inquinans x Pelargonium zonale): rpoAL1-A, Putative DNA-directed RNA polymerase subunit alpha-like 1 (Q06FN2); rpoAL2-A, Putative DNA-directed RNA polymerase subunit alpha-like 2 (Q06FN4); rpoAL3-A, Putative DNA-directed RNA polymerase subunit alpha-like 3 (Q06FN6); rpoB, DNA-directed RNA polymerase subunit beta (Q06FW9; by sequence model); rpoC1, DNA-directed RNA polymerase subunit beta' (Q06FX0; by sequence model); rpoC2, DNA-directed RNA polymerase subunit beta'' (Q06FX1; by sequence model)
- Pelargonium zonate spot virus (isolate Tomato/Italy/1982) (PZSV) (Pelargonium zonate spot virus (isolate Tomato)): ORF2a, RNA-directed RNA polymerase 2a (Q9DUT2; by sequence model)
- Pelobacter propionicus (strain DSM 2379 / NBRC 103807 / OttBd1): rpoB, DNA-directed RNA polymerase subunit beta (A1ALT4; by sequence model); rpoC, DNA-directed RNA polymerase subunit beta' (A1ALT5; by sequence model); rpoA, DNA-directed RNA polymerase subunit alpha (A1ALW7; by sequence model); rpoZ, DNA-directed RNA polymerase subunit omega (A1ARN6; by sequence model)
- Pelodictyon phaeoclathratiforme (strain DSM 5477 / BU-1): rpoA, DNA-directed RNA polymerase subunit alpha (B4SBX4; by sequence model); rpoC, DNA-directed RNA polymerase subunit beta' (B4SG10; by sequence model)
- Pelotomaculum thermopropionicum (strain DSM 13744 / JCM 10971 / SI): rpoZ, DNA-directed RNA polymerase subunit omega (A5D1C3; by sequence model); rpoB, DNA-directed RNA polymerase subunit beta (A5D5I2; by sequence model); rpoC, DNA-directed RNA polymerase subunit beta' (A5D5I3; by sequence model)
- Penicillium chrysogenum virus (isolate Caston/2003) (PcV): p1, RNA-directed RNA polymerase (Q8JVC2)
- Pepper mild mottle virus (strain Japan) (PMMV-J): Replicase large subunit (P89657; by sequence model)
- Pepper mild mottle virus (strain Spain) (PMMV-S): Replicase large subunit (P29098; by sequence model)
- Pepper mottle virus (PeMV): Genome polyprotein (P07993; by sequence model)
- Pepper mottle virus (isolate California) (PeMV) (PepMoV C): Genome polyprotein (Q01500; by sequence model)
- Persephonella marina (strain DSM 14350 / EX-H1): rpoZ, DNA-directed RNA polymerase subunit omega (C0QR95; by sequence model)
- Petrotoga mobilis (strain DSM 10674 / SJ95): rpoZ, DNA-directed RNA polymerase subunit omega (A9BEX2; by sequence model); rpoC, DNA-directed RNA polymerase subunit beta' (A9BF32; by sequence model); rpoB, DNA-directed RNA polymerase subunit beta (A9BF33; by sequence model)
- Phaeodactylum tricornutum (strain CCAP 1055/1): rpoB, DNA-directed RNA polymerase subunit beta (A0T0D7; by sequence model); rpoC1, DNA-directed RNA polymerase subunit beta' (A0T0D8; by sequence model); rpoC2, DNA-directed RNA polymerase subunit beta'' (A0T0D9; by sequence model); rpoA, DNA-directed RNA polymerase subunit alpha (A0T0K0; by sequence model)
- Phalaenopsis aphrodite subsp. formosana (Moth orchid): rpoA, DNA-directed RNA polymerase subunit alpha (Q3BAK5; by sequence model); rpoB, DNA-directed RNA polymerase subunit beta (Q3BAP8; by sequence model); rpoC1, DNA-directed RNA polymerase subunit beta' (Q3BAQ1; by sequence model); rpoC2, DNA-directed RNA polymerase subunit beta'' (Q3BAQ2; by sequence model)
- Phaseolus angularis (Azuki bean) (Vigna angularis): rpoA, DNA-directed RNA polymerase subunit alpha (Q8MC99; by sequence model)
- Phaseolus vulgaris (Kidney bean) (French bean): rpoB, DNA-directed RNA polymerase subunit beta (A4GGA5; by sequence model); rpoC1, DNA-directed RNA polymerase subunit beta' (A4GGA6; by sequence model); rpoC2, DNA-directed RNA polymerase subunit beta'' (A4GGA7; by sequence model); rpoA, DNA-directed RNA polymerase subunit alpha (A4GGD7; by sequence model)
- Phenylobacterium zucineum (strain HLK1): rpoB, DNA-directed RNA polymerase subunit beta (B4R8K5; by sequence model); rpoA, DNA-directed RNA polymerase subunit alpha (B4R8P1; by sequence model)
- Phocaeicola vulgatus (strain ATCC 8482 / DSM 1447 / JCM 5826 / CCUG 4940 / NBRC 14291 / NCTC 11154) (Bacteroides vulgatus): rpoA, DNA-directed RNA polymerase subunit alpha (A6KYH0; by sequence model); rpoC, DNA-directed RNA polymerase subunit beta' (A6KYK2; by sequence model); rpoB, DNA-directed RNA polymerase subunit beta (A6KYK3; by sequence model)
- Phocine distemper virus (PDV): L, RNA-directed RNA polymerase L (P35946)
- Photobacterium profundum (strain SS9): rpoB, DNA-directed RNA polymerase subunit beta (Q6LLW2; by sequence model); rpoC, DNA-directed RNA polymerase subunit beta' (Q6LLW3; by sequence model); rpoA, DNA-directed RNA polymerase subunit alpha (Q6LV91; by sequence model); rpoZ, DNA-directed RNA polymerase subunit omega (Q6LVP6; by sequence model)
- Photorhabdus laumondii subsp. laumondii (strain DSM 15139 / CIP 105565 / TT01) (Photorhabdus luminescens subsp. laumondii): rpoA, DNA-directed RNA polymerase subunit alpha (Q7MYH5; by sequence model); rpoC, DNA-directed RNA polymerase subunit beta' (Q7N9A3; by sequence model); rpoB, DNA-directed RNA polymerase subunit beta (Q7N9A4; by sequence model); rpoZ, DNA-directed RNA polymerase subunit omega (Q7N9P3; by sequence model)
- Physalis mottle virus (PhMV) (Belladonna mottle virus-Iowa): RNA replicase polyprotein (P36352)
- Physcomitrium patens (Spreading-leaved earth moss) (Physcomitrella patens): rpoB, DNA-directed RNA polymerase subunit beta (P60283; by sequence model); rpoC1, DNA-directed RNA polymerase subunit beta' (P60288; by sequence model); rpoC2, DNA-directed RNA polymerase subunit beta'' (P60290; by sequence model); rpoA, DNA-directed RNA polymerase subunit alpha, chloroplastic (P60315)
- Phytoplasma australiense: rpoB, DNA-directed RNA polymerase subunit beta (B1VAM6; by sequence model)
- Phytoplasma mali (strain AT): rpoB, DNA-directed RNA polymerase subunit beta (B3QZH0; by sequence model)
- Picosynechococcus sp. (strain ATCC 27264 / PCC 7002 / PR-6) (Agmenellum quadruplicatum): rpoC2, DNA-directed RNA polymerase subunit beta' (B1XHW1; by sequence model); rpoZ, DNA-directed RNA polymerase subunit omega (B1XPZ2; by sequence model); rpoC1, DNA-directed RNA polymerase subunit gamma (Q55085; by sequence model)
- Picrophilus torridus (strain ATCC 700027 / DSM 9790 / JCM 10055 / NBRC 100828 / KAW 2/3): rpo3, DNA-directed RNA polymerase subunit Rpo3 (Q6KZP5; by sequence model); rpo6, DNA-directed RNA polymerase subunit Rpo6 (Q6L1M4; by sequence model); rpo11, DNA-directed RNA polymerase subunit Rpo11 (Q6L204; by sequence model); rpo10, DNA-directed RNA polymerase subunit Rpo10 (Q6L292; by sequence model)
- Pieris rapae virus: RNA-directed RNA polymerase (Q3KSM3; by sequence model)
- Pinus koraiensis (Korean pine): rpoC1, DNA-directed RNA polymerase subunit beta' (Q85WS8; by sequence model); rpoA, DNA-directed RNA polymerase subunit alpha (Q85X01; by sequence model); rpoB, DNA-directed RNA polymerase subunit beta (Q85X54; by sequence model); rpoC2, DNA-directed RNA polymerase subunit beta'' (Q85X62; by sequence model)
- Pinus thunbergii (Japanese black pine) (Pinus thunbergiana): rpoC2, DNA-directed RNA polymerase subunit beta'' (P41606; by sequence model); rpoB, DNA-directed RNA polymerase subunit beta (P41607; by sequence model); rpoA, DNA-directed RNA polymerase subunit alpha (P41629; by sequence model); rpoC1, DNA-directed RNA polymerase subunit beta' (P52733; by sequence model)
- Piper cenocladum (Ant piper): rpoA, DNA-directed RNA polymerase subunit alpha (Q06GM8; by sequence model); rpoB, DNA-directed RNA polymerase subunit beta (Q06GR8; by sequence model); rpoC1, DNA-directed RNA polymerase subunit beta' (Q06GR9; by sequence model); rpoC2, DNA-directed RNA polymerase subunit beta'' (Q06GS0; by sequence model)
- Pirital mammarenavirus (isolate Rat/Venezuela/VAV-488/1995) (PIRV): L, RNA-directed RNA polymerase L (Q6RSS2; by sequence model)
- Pisum sativum (Garden pea) (Lathyrus oleraceus): rpoC2, DNA-directed RNA polymerase subunit beta'' (P12227; by similarity); rpoA, DNA-directed RNA polymerase subunit alpha (P13911; by sequence model)
- Plantago asiatica mosaic potexvirus (P1AMV): RNA replication protein (Q07518; by sequence model)
- Plasmodium falciparum: DNA-directed RNA polymerase III subunit RPC1 (P27625)
- Plasmodium falciparum (isolate 3D7): rpoB, DNA-directed RNA polymerase subunit beta (P21421); rpoC1, DNA-directed RNA polymerase subunit beta' (P21422); rpoC2, DNA-directed RNA polymerase subunit beta'' (Q25802; by similarity)
- Plasmodium falciparum (isolate CDC / Honduras): RPII, DNA-directed RNA polymerase II subunit RPB1 (P14248)
- Platanus occidentalis (Sycamore) (American plane tree): rpoA, DNA-directed RNA polymerase subunit alpha (Q09G14; by sequence model); rpoB, DNA-directed RNA polymerase subunit beta (Q09G54; by sequence model); rpoC1, DNA-directed RNA polymerase subunit beta' (Q09G55; by sequence model); rpoC2, DNA-directed RNA polymerase subunit beta'' (Q09G56; by sequence model)
- Pleurastrum terricola (Filamentous green alga) (Leptosira terrestris): rpoB1, DNA-directed RNA polymerase subunit beta N-terminal section (A6YGD9); rpoB2, DNA-directed RNA polymerase subunit beta C-terminal section (A6YGE0)
- Plum pox potyvirus (isolate NAT) (PPV): Genome polyprotein (P17766; by sequence model)
- Plum pox potyvirus (strain D) (PPV): Genome polyprotein (P13529; by sequence model)
- Plum pox potyvirus (strain El amar) (PPV): Genome polyprotein (Q01681; by sequence model)
- Plum pox potyvirus (strain Rankovic) (PPV): Genome polyprotein (P17767; by sequence model)
- Plum pox potyvirus (strain SK 68) (PPV): Genome polyprotein (Q84934; by sequence model)
- Podospora anserina (Pleurage anserina): Probable DNA-directed RNA polymerase (Q01521; by sequence model)
- Poinsettia latent virus (isolate Euphorbia pulcherrima/Germany/Siepen/2005) (PnLV) (Poinsettia cryptic virus): ORF2/ORF3, Protein P2-P3 (Q5NDM9; by sequence model)
- Polaromonas naphthalenivorans (strain CJ2): rpoA, DNA-directed RNA polymerase subunit alpha (A1VJ40; by sequence model); rpoZ, DNA-directed RNA polymerase subunit omega (A1VKF1; by sequence model); rpoC, DNA-directed RNA polymerase subunit beta' (A1VTF7; by sequence model); rpoB, DNA-directed RNA polymerase subunit beta (A1VTF8; by sequence model)
- Polaromonas sp. (strain JS666 / ATCC BAA-500): rpoB, DNA-directed RNA polymerase subunit beta (Q123G3; by sequence model); rpoC, DNA-directed RNA polymerase subunit beta' (Q123G4; by sequence model); rpoZ, DNA-directed RNA polymerase subunit omega (Q12DV8; by sequence model); rpoA, DNA-directed RNA polymerase subunit alpha (Q12G77; by sequence model)
- Poliovirus type 1 (strain Mahoney): Genome polyprotein (P03300; by sequence model)
- Poliovirus type 1 (strain Sabin): Genome polyprotein (P03301; by sequence model)
- Poliovirus type 2 (strain Lansing): Genome polyprotein (P06210; by sequence model)
- Poliovirus type 2 (strain W-2): Genome polyprotein (P23069; by sequence model)
- Poliovirus type 3 (strain 23127): Genome polyprotein (P06209; by sequence model)
- Poliovirus type 3 (strains P3/Leon/37 and P3/Leon 12A[1]B): Genome polyprotein (P03302; by sequence model)
- Polynucleobacter asymbioticus (strain DSM 18221 / CIP 109841 / QLW-P1DMWA-1) (Polynucleobacter necessarius subsp. asymbioticus): rpoB, DNA-directed RNA polymerase subunit beta (A4SUV4; by sequence model); rpoC, DNA-directed RNA polymerase subunit beta' (A4SUV5; by sequence model); rpoA, DNA-directed RNA polymerase subunit alpha (A4SUY6; by sequence model); rpoZ, DNA-directed RNA polymerase subunit omega (A4SXS9; by sequence model)
- Polynucleobacter necessarius subsp. necessarius (strain STIR1): rpoB, DNA-directed RNA polymerase subunit beta (B1XSP3; by sequence model); rpoC, DNA-directed RNA polymerase subunit beta' (B1XSP4; by sequence model); rpoA, DNA-directed RNA polymerase subunit alpha (B1XSS7; by sequence model); rpoZ, DNA-directed RNA polymerase subunit omega (B1XUH5; by sequence model)
- Pongo abelii (Sumatran orangutan) (Pongo pygmaeus abelii): POLR1B, DNA-directed RNA polymerase I subunit RPA2 (Q5REE8; physiological direction left-to-right; by similarity)
- Populus alba (White poplar): rpoA, DNA-directed RNA polymerase subunit alpha (Q14FC5; by sequence model); rpoB, DNA-directed RNA polymerase subunit beta (Q14FG5; by sequence model); rpoC1, DNA-directed RNA polymerase subunit beta' (Q14FG6; by sequence model); rpoC2, DNA-directed RNA polymerase subunit beta'' (Q14FG7; by sequence model)
- Populus trichocarpa (Western balsam poplar) (Populus balsamifera subsp. trichocarpa): rpoC2, DNA-directed RNA polymerase subunit beta'' (A4GYP8; by sequence model); rpoC1, DNA-directed RNA polymerase subunit beta' (A4GYP9; by sequence model); rpoB, DNA-directed RNA polymerase subunit beta (A4GYQ0; by sequence model); rpoA, DNA-directed RNA polymerase subunit alpha (A4GYU3; by sequence model)
- Porcine enteric sapovirus (isolate Swine/United States/Cowden/1980) (Sw/SV/Cowden/1980/US): ORF1, Genome polyprotein (Q9QEJ5; by sequence model)
- Porcine enterovirus 9 (strain UKG/410/73): Genome polyprotein (O41174; by sequence model)
- Porcine epidemic diarrhea virus (strain CV777) (PEDV): rep, Replicase polyprotein 1ab (P0C6Y4)
- Porcine reproductive and respiratory syndrome virus (PRRSV): Replicase polyprotein 1ab (A6YQT5; by sequence model)
- Porcine reproductive and respiratory syndrome virus (isolate Pig/United States/SD 01-08/2001) (PRRSV): Replicase polyprotein 1ab (A0MD28; by sequence model)
- Porcine reproductive and respiratory syndrome virus (strain 16244B) (PRRSV): rep, Replicase polyprotein 1ab (Q9YN02; by sequence model)
- Porcine reproductive and respiratory syndrome virus (strain HB-1) (PRRSV): rep, Replicase polyprotein 1ab (Q8B912; by sequence model)
- Porcine reproductive and respiratory syndrome virus (strain Lelystad) (PRRSV): rep, Replicase polyprotein 1ab (Q04561; by sequence model)
- Porcine reproductive and respiratory syndrome virus (strain VR-2332) (PRRSV): rep, Replicase polyprotein 1ab (Q9WJB2; by sequence model)
- Porcine sapelovirus (strain V13) (PSV) (Porcine enterovirus 8): Genome polyprotein (Q8JJT0; by sequence model)
- Porcine transmissible gastroenteritis coronavirus (strain Purdue) (TGEV): rep, Replicase polyprotein 1ab (P0C6Y5)
- Porphyra purpurea (Red seaweed) (Ulva purpurea): rpoC2, DNA-directed RNA polymerase subunit beta'' (P51250; by sequence model); rpoC1, DNA-directed RNA polymerase subunit beta' (P51251; by sequence model); rpoB, DNA-directed RNA polymerase subunit beta (P51252; by sequence model); rpoA, DNA-directed RNA polymerase subunit alpha (P51293; by sequence model); rpoZ, Putative DNA-directed RNA polymerase subunit omega (P51376)
- Porphyromonas cangingivalis: rpoC, DNA-directed RNA polymerase subunit beta' (O33431; by sequence model); rpoB, DNA-directed RNA polymerase subunit beta (Q9F3X8; by sequence model)
- Porphyromonas gingivalis (strain ATCC 33277 / DSM 20709 / CIP 103683 / JCM 12257 / NCTC 11834 / 2561): rpoC, DNA-directed RNA polymerase subunit beta' (B2RL44; by sequence model); rpoB, DNA-directed RNA polymerase subunit beta (B2RL45; by sequence model)
- Porphyromonas gingivalis (strain ATCC BAA-308 / W83): rpoA, DNA-directed RNA polymerase subunit alpha (Q7MTP0; by sequence model); rpoC, DNA-directed RNA polymerase subunit beta' (Q7MX26; by sequence model); rpoB, DNA-directed RNA polymerase subunit beta (Q7MX27; by sequence model)
- Potato leafroll virus (strain Potato/Netherlands/Wageningen/1989) (PLrV): ORF1/ORF2, Protein P1-P2 (P11623; by sequence model)
- Potato leafroll virus (strain Potato/Scotland/strain 1/1984) (PLrV): ORF1/ORF2, Protein P1-P2 (P17520; by sequence model)
- Potato mop-top virus (isolate Potato/Sweden/Sw) (PMTV): rep, Replicase large subunit (Q9QBU0; by sequence model)
- Potato virus A (PVA): Genome polyprotein (Q85197; by sequence model)
- Potato virus M (strain Russian) (PVM): ORF1, RNA replication polyprotein (P17965; by sequence model)
- Potato virus S (strain Peruvian): RNA replication protein (P22657; by sequence model)
- Potato virus X (PVX): RNA replication protein (P09395; by sequence model)
- Potato virus X (strain CP) (PVX): RNA replication protein (P22591; by sequence model)
- Potato virus X (strain HB) (PVX): RNA replication protein (Q07630; by sequence model)
- Potato virus X (strain X3) (PVX): RNA replication protein (P17779; by sequence model)
- Potato virus Y (strain Chinese) (PVY): Genome polyprotein (P21294; by sequence model)
- Potato virus Y (strain Hungarian) (PVY): Genome polyprotein (Q02963; by sequence model)
- Potato virus Y (strain N) (PVY): Genome polyprotein (P18247; by sequence model)
- Potato virus Y (strain Yo) (PVY): Genome polyprotein (P11897; by sequence model)
- Pothos latent virus (isolate Pigeonpea/India) (PoLV): ORF1, RNA-directed RNA polymerase (Q9IWA0; by sequence model)
- Prochlorococcus marinus (strain AS9601): rpoZ, DNA-directed RNA polymerase subunit omega (A2BT05; by sequence model); rpoC2, DNA-directed RNA polymerase subunit beta' (A2BT59; by sequence model); rpoC1, DNA-directed RNA polymerase subunit gamma (A2BT60; by sequence model); rpoB, DNA-directed RNA polymerase subunit beta (A2BT61; by sequence model); rpoA, DNA-directed RNA polymerase subunit alpha (A2BTB5; by sequence model)
- Prochlorococcus marinus (strain DV1): rpoC1, DNA-directed RNA polymerase subunit gamma (P42077; by similarity)
- Prochlorococcus marinus (strain MIT 9211): rpoZ, DNA-directed RNA polymerase subunit omega (A9BCB8; by sequence model); rpoC2, DNA-directed RNA polymerase subunit beta' (A9BCH4; by sequence model); rpoC1, DNA-directed RNA polymerase subunit gamma (A9BCH5; by sequence model); rpoB, DNA-directed RNA polymerase subunit beta (A9BCH6; by sequence model)
- Prochlorococcus marinus (strain MIT 9215): rpoC2, DNA-directed RNA polymerase subunit beta' (A8G6Y4; by sequence model); rpoC1, DNA-directed RNA polymerase subunit gamma (A8G6Y5; by sequence model); rpoB, DNA-directed RNA polymerase subunit beta (A8G6Y6; by sequence model); rpoA, DNA-directed RNA polymerase subunit alpha (A8G739; by sequence model)
- Prochlorococcus marinus (strain MIT 9301): rpoZ, DNA-directed RNA polymerase subunit omega (A3PER9; by sequence model); rpoC2, DNA-directed RNA polymerase subunit beta' (A3PEX2; by sequence model); rpoC1, DNA-directed RNA polymerase subunit gamma (A3PEX3; by sequence model); rpoB, DNA-directed RNA polymerase subunit beta (A3PEX4; by sequence model); rpoA, DNA-directed RNA polymerase subunit alpha (A3PF25; by sequence model)
- Prochlorococcus marinus (strain MIT 9303): rpoB, DNA-directed RNA polymerase subunit beta (A2C6S8; by sequence model); rpoC1, DNA-directed RNA polymerase subunit gamma (A2C6S9; by sequence model); rpoC2, DNA-directed RNA polymerase subunit beta' (A2C6T1; by sequence model); rpoA, DNA-directed RNA polymerase subunit alpha (A2CC51; by sequence model)
- Prochlorococcus marinus (strain MIT 9312): rpoA, DNA-directed RNA polymerase subunit alpha (Q318K7; by sequence model); rpoB, DNA-directed RNA polymerase subunit beta (Q318Q7; by sequence model); rpoC1, DNA-directed RNA polymerase subunit gamma (Q318Q8; by sequence model); rpoC2, DNA-directed RNA polymerase subunit beta' (Q318Q9; by sequence model); rpoZ, DNA-directed RNA polymerase subunit omega (Q318W1; by sequence model)
- Prochlorococcus marinus (strain MIT 9313): rpoA, DNA-directed RNA polymerase subunit alpha (Q7V523; by sequence model); rpoB, DNA-directed RNA polymerase subunit beta (Q7V5P1; by sequence model); rpoC1, DNA-directed RNA polymerase subunit gamma (Q7V5P2; by sequence model); rpoC2, DNA-directed RNA polymerase subunit beta' (Q7V5P3; by sequence model); rpoZ, DNA-directed RNA polymerase subunit omega (Q7V5U8; by sequence model)
- Prochlorococcus marinus (strain MIT 9515): rpoZ, DNA-directed RNA polymerase subunit omega (A2BYF5; by sequence model); rpoC2, DNA-directed RNA polymerase subunit beta' (A2BYK9; by sequence model); rpoC1, DNA-directed RNA polymerase subunit gamma (A2BYL0; by sequence model); rpoB, DNA-directed RNA polymerase subunit beta (A2BYL1; by sequence model); rpoA, DNA-directed RNA polymerase subunit alpha (A2BYR3; by sequence model)
- Prochlorococcus marinus (strain NATL1A): rpoZ, DNA-directed RNA polymerase subunit omega (A2C4H7; by sequence model); rpoC2, DNA-directed RNA polymerase subunit beta' (A2C4N0; by sequence model); rpoC1, DNA-directed RNA polymerase subunit gamma (A2C4N1; by sequence model); rpoB, DNA-directed RNA polymerase subunit beta (A2C4N2; by sequence model); rpoA, DNA-directed RNA polymerase subunit alpha (A2C4X7; by sequence model)
- Prochlorococcus marinus (strain NATL2A): rpoA, DNA-directed RNA polymerase subunit alpha (Q46IT2; by sequence model); rpoB, DNA-directed RNA polymerase subunit beta (Q46J22; by sequence model); rpoC1, DNA-directed RNA polymerase subunit gamma (Q46J23; by sequence model); rpoC2, DNA-directed RNA polymerase subunit beta' (Q46J24; by sequence model); rpoZ, DNA-directed RNA polymerase subunit omega (Q46J74; by sequence model)
- Prochlorococcus marinus (strain SARG / CCMP1375 / SS120): rpoC1, DNA-directed RNA polymerase subunit gamma (P42076; by sequence model); rpoA, DNA-directed RNA polymerase subunit alpha (Q7V9Y5; by sequence model); rpoB, DNA-directed RNA polymerase subunit beta (Q7VA29; by sequence model); rpoC2, DNA-directed RNA polymerase subunit beta' (Q7VA30; by sequence model); rpoZ, DNA-directed RNA polymerase subunit omega (Q7VA81; by sequence model)
- Prochlorococcus marinus subsp. pastoris (strain CCMP1986 / NIES-2087 / MED4): rpoA, DNA-directed RNA polymerase subunit alpha (Q7UZW6; by sequence model); rpoB, DNA-directed RNA polymerase subunit beta (Q7V006; by sequence model); rpoC1, DNA-directed RNA polymerase subunit gamma (Q7V007; by sequence model); rpoC2, DNA-directed RNA polymerase subunit beta' (Q7V008; by sequence model); rpoZ, DNA-directed RNA polymerase subunit omega (Q7V054; by sequence model)
- Prochloron sp: rpoC1, DNA-directed RNA polymerase subunit gamma (P42078; by similarity)
- Prochlorothrix hollandica: rpoC1, DNA-directed RNA polymerase subunit gamma (P42075; by similarity)
- Prosthecochloris aestuarii (strain DSM 271 / SK 413): rpoC, DNA-directed RNA polymerase subunit beta' (B4S498; by sequence model); rpoA, DNA-directed RNA polymerase subunit alpha (B4S5A1; by sequence model)
- Proteus mirabilis (strain HI4320): rpoB, DNA-directed RNA polymerase subunit beta (B4EYU9; by sequence model); rpoZ, DNA-directed RNA polymerase subunit omega (B4EZA3; by sequence model)
- Protochlamydia amoebophila (strain UWE25): rpoC, DNA-directed RNA polymerase subunit beta' (Q6MDM0; by sequence model); rpoB, DNA-directed RNA polymerase subunit beta (Q6MDM1; by sequence model); rpoA, DNA-directed RNA polymerase subunit alpha (Q6ME42; by sequence model)
- Psathyrostachys fragilis (Russian wild rye) (Hordeum fragile): rpoA, DNA-directed RNA polymerase subunit alpha (P92418; by sequence model)
- Psathyrostachys juncea (Russian wildrye): rpoA, DNA-directed RNA polymerase subunit alpha (Q7H6F6; by sequence model)
- Psathyrostachys rupestris (Hordeum rupestre): rpoA, DNA-directed RNA polymerase subunit alpha (P93960; by sequence model)
- Psathyrostachys stoloniformis: rpoA, DNA-directed RNA polymerase subunit alpha (P93962; by sequence model)
- Pseudarthrobacter chlorophenolicus (strain ATCC 700700 / DSM 12829 / CIP 107037 / JCM 12360 / KCTC 9906 / NCIMB 13794 / A6) (Arthrobacter chlorophenolicus): rpoA, DNA-directed RNA polymerase subunit alpha (B8HCX4; by sequence model); rpoC, DNA-directed RNA polymerase subunit beta' (B8HD15; by sequence model)
- Pseudoalteromonas atlantica (strain T6c / ATCC BAA-1087): rpoA, DNA-directed RNA polymerase subunit alpha (Q15X48; by sequence model); rpoC, DNA-directed RNA polymerase subunit beta' (Q15YB0; by sequence model); rpoB, DNA-directed RNA polymerase subunit beta (Q15YB1; by sequence model); rpoZ, DNA-directed RNA polymerase subunit omega (Q15Z09; by sequence model)
- Pseudoalteromonas translucida (strain TAC 125): rpoZ, DNA-directed RNA polymerase subunit omega (Q3IJH7; by sequence model); rpoA, DNA-directed RNA polymerase subunit alpha (Q3IJI6; by sequence model); rpoC, DNA-directed RNA polymerase subunit beta' (Q3ILP8; by sequence model); rpoB, DNA-directed RNA polymerase subunit beta (Q3ILP9; by sequence model)
- Pseudomonas aeruginosa (strain ATCC 15692 / DSM 22644 / CIP 104116 / JCM 14847 / LMG 12228 / 1C / PRS 101 / PAO1): rpoA, DNA-directed RNA polymerase subunit alpha (O52760; by sequence model); rpoB, DNA-directed RNA polymerase subunit beta (Q51561; by sequence model); rpoZ, DNA-directed RNA polymerase subunit omega (Q9HTM1); rpoC, DNA-directed RNA polymerase subunit beta' (Q9HWC9; by sequence model)
- Pseudomonas aeruginosa (strain LESB58): rpoZ, DNA-directed RNA polymerase subunit omega (B7V5M8; by sequence model); rpoB, DNA-directed RNA polymerase subunit beta (B7V637; by sequence model)
- Pseudomonas aeruginosa (strain UCBPP-PA14): rpoZ, DNA-directed RNA polymerase subunit omega (Q02E25; by sequence model); rpoA, DNA-directed RNA polymerase subunit alpha (Q02T55; by sequence model); rpoC, DNA-directed RNA polymerase subunit beta' (Q02T86; by sequence model); rpoB, DNA-directed RNA polymerase subunit beta (Q02T87; by sequence model)
- Pseudomonas entomophila (strain DSM 28517 / CCUG 61470 / CECT 7985 / L48): rpoZ, DNA-directed RNA polymerase subunit omega (Q1I2S9; by sequence model); rpoA, DNA-directed RNA polymerase subunit alpha (Q1IFU1; by sequence model); rpoC, DNA-directed RNA polymerase subunit beta' (Q1IFX2; by sequence model); rpoB, DNA-directed RNA polymerase subunit beta (Q1IFX3; by sequence model)
- Pseudomonas fluorescens (strain ATCC BAA-477 / NRRL B-23932 / Pf-5): rpoZ, DNA-directed RNA polymerase subunit omega (Q4K3R3; by sequence model); rpoB, DNA-directed RNA polymerase subunit beta (Q4K526; by sequence model); rpoC, DNA-directed RNA polymerase subunit beta' (Q4K527; by sequence model); rpoA, DNA-directed RNA polymerase subunit alpha (Q4K557; by sequence model)
- Pseudomonas fluorescens (strain Pf0-1): rpoZ, DNA-directed RNA polymerase subunit omega (Q3K4L7; by sequence model); rpoB, DNA-directed RNA polymerase subunit beta (Q3K5Y1; by sequence model); rpoC, DNA-directed RNA polymerase subunit beta' (Q3K5Y2; by sequence model); rpoA, DNA-directed RNA polymerase subunit alpha (Q3K612; by sequence model)
- Pseudomonas fluorescens (strain SBW25): rpoC, DNA-directed RNA polymerase subunit beta' (C3K2Y2; by sequence model); rpoB, DNA-directed RNA polymerase subunit beta (C3K2Y3; by sequence model); rpoZ, DNA-directed RNA polymerase subunit omega (C3K482; by sequence model)
- Pseudomonas paraeruginosa (strain DSM 24068 / PA7) (Pseudomonas aeruginosa (strain PA7)): rpoB, DNA-directed RNA polymerase subunit beta (A6UZI1; by sequence model); rpoC, DNA-directed RNA polymerase subunit beta' (A6UZI2; by sequence model); rpoA, DNA-directed RNA polymerase subunit alpha (A6UZL3; by sequence model); rpoZ, DNA-directed RNA polymerase subunit omega (A6VEE4; by sequence model)
